Pathway: adenosylcobalamin biosynthesis
Organism: Shigella boydii serotype 4 (strain Sb227)

Class: Cofactor biosynthesis

Sub-pathway: adenosylcobalamin from cob(II)yrinate a,c-diamide
Step 7 of 7: Adenosylcobinamide-GDP ribazoletransferase, gene cobS (SBO_1211), UniProt Q322B3, EC 2.7.8.26
  alpha-ribazole + adenosylcob(III)inamide-GDP = adenosylcob(III)alamin + GMP + H(+) [RHEA:16049]
  alpha-ribazole 5'-phosphate + adenosylcob(III)inamide-GDP = adenosylcob(III)alamin 5'-phosphate + GMP + H(+) [RHEA:23560]
  Cofactors: Mg(2+)
  Location: Cell inner membrane; Multi-pass membrane protein
  Evidence for the pathway: by sequence model

Sub-pathway: precorrin-2 from uroporphyrinogen III
Step 1 of 1: Siroheme synthase, gene cysG (SBO_3350), UniProt Q31VS0, EC 2.1.1.107, 1.3.1.76, 4.99.1.4
  uroporphyrinogen III + 2 S-adenosyl-L-methionine = precorrin-2 + 2 S-adenosyl-L-homocysteine + H(+) [RHEA:32459]
  precorrin-2 + NAD(+) = sirohydrochlorin + NADH + 2 H(+) [RHEA:15613]
  siroheme + 2 H(+) = sirohydrochlorin + Fe(2+) [RHEA:24360]
  Function: Multifunctional enzyme that catalyzes the SAM-dependent methylations of uroporphyrinogen III at position C-2 and C-7 to form precorrin-2 via precorrin-1. Then it catalyzes the NAD-dependent ring dehydrogenation of precorrin-2 to yield sirohydrochlorin. Finally, it catalyzes the ferrochelation of sirohydrochlorin to yield siroheme.
  Evidence for the pathway: by sequence model

Sub-pathway: sirohydrochlorin from precorrin-2
Step 1 of 1: Siroheme synthase, gene cysG (SBO_3350), UniProt Q31VS0, EC 2.1.1.107, 1.3.1.76, 4.99.1.4
  uroporphyrinogen III + 2 S-adenosyl-L-methionine = precorrin-2 + 2 S-adenosyl-L-homocysteine + H(+) [RHEA:32459]
  precorrin-2 + NAD(+) = sirohydrochlorin + NADH + 2 H(+) [RHEA:15613]
  siroheme + 2 H(+) = sirohydrochlorin + Fe(2+) [RHEA:24360]
  Function: Multifunctional enzyme that catalyzes the SAM-dependent methylations of uroporphyrinogen III at position C-2 and C-7 to form precorrin-2 via precorrin-1. Then it catalyzes the NAD-dependent ring dehydrogenation of precorrin-2 to yield sirohydrochlorin. Finally, it catalyzes the ferrochelation of sirohydrochlorin to yield siroheme.
  Evidence for the pathway: by sequence model
